Organism: Pseudomonas aeruginosa PAO1
Location: Cytoplasmic Membrane
Specific function: ATP binding, ATPase activity

Gene Ontology:
Function: ATP binding; ATPase activity

Protein: probable ATP-binding component of ABC transporter (PA2350)